Causal activity model. Organism: Homo sapiens.

1. polypeptide N-acetylgalactosaminyltransferase activity, enabled by GALNT1 [PMID 16638743]
   input: FGF23 [PMID 16638743]
2. polypeptide N-acetylgalactosaminyltransferase activity, enabled by GALNT2 [PMID 16638743]
   input: FGF23 [PMID 16638743]
3. polypeptide N-acetylgalactosaminyltransferase activity, enabled by GALNT4 [PMID 16638743]
   input: FGF23 [PMID 16638743]
4. polypeptide N-acetylgalactosaminyltransferase activity, enabled by GALNT3 [PMID 16638743]
   input: FGF23 [PMID 16638743]

Gene products: FGF23, GALNT1, GALNT2, GALNT3, GALNT4

Model: enabled by GALNT1 Hsap
4 existing annotations are from un-)-glycosylated form to form singly glycosylated on T171; Galnt3 can add 2nd glycosylation on T178 to singly glycosylated on T171
INCOMPLETE (but accurate as is) - awaiting PRO IDs for O-glycosylated forms of human Fgf23